MNXR201028: reaction in the MetaNetX namespace

Reaction: (2E,6E,10E)-geranylgeraniol + phosphate = (2E,6E,10E)-geranylgeranyl phosphate + H2O
Mass and charge balanced.
Compounds:
- (2E,6E,10E)-geranylgeraniol (MNXM1101171; chebi:46762), C20H34O, charge 0, SMILES CC(C)=CCC/C(C)=C/CC/C(C)=C/CC/C(C)=C/CO
- phosphate (MNXM9; chebi:43474), HO4P, charge -2, SMILES [H]OP(=O)([O-])[O-]
- (2E,6E,10E)-geranylgeranyl phosphate (MNXM8272; chebi:144936), C20H33O4P, charge -2, SMILES CC(C)=CCC/C(C)=C/CC/C(C)=C/CC/C(C)=C/COP(=O)([O-])[O-]
- H2O (WATER; mnx:WATER), H2O, charge 0, SMILES [H]O[H]

The same reaction in each source database:
- Rhea 68016: (2E,6E,10E)-geranylgeranyl phosphate + H2O = (2E,6E,10E)-geranylgeraniol + phosphate
